# 2-Methylpropanoyl-CoA
KEGG compound C00630
Also called: 2-Methylpropionyl-CoA; Isobutyryl-CoA

Properties
Formula: C25H42N7O17P3S
Exact mass: 837.1571
Mol weight: 837.63

Reactions
2-Methylpropanoyl-CoA <=> Butanoyl-CoA (R01181, EC 5.4.99.13)
3-Methyl-2-oxobutanoic acid + CoA + NAD+ <=> 2-Methylpropanoyl-CoA + CO2 + NADH + H+ (R01210, EC 1.2.1.25)
2-Methylpropanoyl-CoA + Acceptor <=> 2-Methylprop-2-enoyl-CoA + Reduced acceptor (R02661, EC 1.3.8.1, 1.3.8.5)
2-Methylpropanoyl-CoA + Enzyme N6-(dihydrolipoyl)lysine <=> CoA + [Dihydrolipoyllysine-residue (2-methylpropanoyl)transferase] S-(2-methylpropanoyl)dihydrolipoyllysine (R02662, EC 2.3.1.168)
2-Methylpropanoyl-CoA <=> Branched chain fatty acid (R02663)
2-Methylpropanoyl-CoA + 5 Methylmalonyl-CoA + 7 Malonyl-CoA + 9 NADPH + 9 H+ <=> 6,8a-Seco-6,8a-deoxy-5-oxoavermectin ''2b'' aglycone + 12 CO2 + 13 CoA + 5 H2O + 9 NADP+ (R06482)
2-Methylpropanoyl-CoA + 5 Methylmalonyl-CoA + 7 Malonyl-CoA + 9 NADPH + 9 H+ <=> 6,8a-Seco-6,8a-deoxy-5-oxoavermectin ''1b'' aglycone + 12 CO2 + 13 CoA + 6 H2O + 9 NADP+ (R06483)
3-Methyl-2-oxobutanoic acid + CoA + 2 Oxidized ferredoxin <=> 2-Methylpropanoyl-CoA + CO2 + 2 Reduced ferredoxin + H+ (R07160, EC 1.2.7.7)
2-Methylpropanoyl-CoA + 3 Malonyl-CoA <=> 8-Methyl-6-nonenoic acid (R09090)
N-Demethyl-desepoxymaytansinol + 2-Methylpropanoyl-CoA <=> N-Demethyl-desepoxyansamitocin P-3 + CoA (R09854)
2-Methylpropanoyl-CoA + 3 Malonyl-CoA <=> 4 CoA + 3 CO2 + Phlorisobutyrophenone (R11584, EC 2.3.1.156)
2-Methylpropanoyl-CoA + Malonyl-[acyl-carrier protein] <=> 4-Methyl-3-oxopentanoyl-[acyl-carrier-protein] + CoA + CO2 (R12733, EC 2.3.1.300)

Pathways
Valine, leucine and isoleucine degradation (map00280)
Biosynthesis of 12-, 14- and 16-membered macrolides (map00522)
Lipoic acid metabolism (map00785)
Pinene, camphor and geraniol degradation (map00907)
Biosynthesis of various alkaloids (map00996)
Biosynthesis of alkaloids derived from shikimate pathway (map01063)
Metabolic pathways (map01100)
Biosynthesis of secondary metabolites (map01110)
2-Oxocarboxylic acid metabolism (map01210)

Modules
Avermectin biosynthesis, 2-methylbutanoyl-CoA/isobutyryl-CoA => 6,8a-Seco-6,8a-deoxy-5-oxoavermectin 1a/1b aglycone => avermectin A1a/B1a/A1b/B1b (M00777)

Networks
Valine, leucine and isoleucine degradation (nt06024)
Lipoic acid metabolism (nt06032)

Classification
Lipids > FA  Fatty acyls > FA07 Fatty esters > FA0705 Fatty acyl CoAs

Cross-references
PubChem: 3903
ChEBI: 15479
LIPIDMAPS: LMFA07050331
PDB-CCD: CO6[PDBj]
J-GLOBAL: J721.070A
